Ligand: SB 204741
Type: synthetic organic

Targets:
5-HT2B receptor [HTR2B] (antagonist; pKi 6.9; human; PMID 15322733)
5-HT2C receptor [HTR2C] (antagonist; pKi 5.6; human; PMID 15322733)